Relations of Homo sapiens SPRED3 in Comparative Toxicogenomics Database, through Pathway Commons
This database curates links between chemicals and genes. Its gene-to-gene pairs are inferred by rule, often only because both genes are linked to the same chemical, so the cited papers may not show a direct effect.

SPRED3 has its expression controlled by TGFB1 [PMID 30165855]; TP53 [PMID 19946333].
SPRED3 is affected by 17beta-estradiol [PMID 30165855]; 2-palmitoylglycerol [PMID 37199045]; Aflatoxin B2 alpha [PMID 30157460]; N(alpha)-methyl-L-tryptophan [PMID 31054353]; all-trans-retinoic acid [PMID 33167477]; alpha phellandrene [PMID 25075043]; aristolochic acid A [PMID 33212167]; benzo[a]pyrene [PMID 27901495, 30157460, 35870112]; cisplatin [PMID 27392435]; diallyl disulfide [PMID 36758788]; doxorubicin [PMID 29803840]; paracetamol [PMID 29067470]; sodium arsenite [PMID 29301061]; sulforaphane [PMID 31838189]; sunitinib [PMID 31533062].